A KEGG ortholog group

Functional classification:
- KEGG Orthology (KO) > Brite Hierarchies > Protein families: metabolism > Cytochrome P450
- Cytochrome P450 > Cytochrome P450, bacteria type > CYP150 family

The ortholog described above: cytochrome P450 family 150 subfamily A5
KEGG ortholog K23812
Symbol: CYP150A5
EC: 1.14.-.-

Cross-references:
- COG: COG2124

References:
- Child SA et al. The characterisation of two members of the cytochrome P450 CYP150 family: CYP150A5 and CYP150A6 from Mycobacterium marinum. Biochim Biophys Acta Gen Subj 1863:925-934 (2019) doi:10.1016/j.bbagen.2019.02.016
